Proposed mechanism whereby RET/PTC3 regulates IDO1 expression in thyroid cancer cells
Signal Transducer and Activator of Transcription 1 Plays a Pivotal Role in RET/PTC3 Oncogene-induced Expression of Indoleamine 2,3-Dioxygenase 1. Sonia Moretti, et al. J Biol Chem. 2017 Feb 3;292(5):1785-1797. PMC5290952, F10

Proposed mechanism whereby RET/PTC3 regulates IDO1 expression in thyroid cancer cells. RET/PTC3 induces STAT1 expression through activation of the canonical NF-κB pathway. The activation of STAT1 is achieved by phosphorylation of Ser-727 and Tyr-701. RET/PTC3 induces phosphorylation of Ser-727 through activation of the MAPK and PI3K pathways, via PKCδ (, ); whereas RET/PTC3 phosphorylates STAT1 Tyr-701 directly. STAT1 translocates into the nucleus and induces the expression of IRF1. STAT1 and IRF1 bind to ISRE/GAS elements on the IDO1 promoter and promote the expression of the immunomodulatory enzyme. Activation of the canonical NF-κB pathway does not appear to modulate directly IDO1 gene expression.

Candidate Homo sapiens genes, from OCR of the figure and alias matching: RET, SRC, IRF1, IDO1, STAT1
